Lpar4 (MGI:MGI:1925384)
Organism: Mus musculus
Type: Gene Ontology causal activity model

Annotated activities:
- Lpar4 has lysophosphatidic acid binding [PMID 17166850]
- Lpar4 has lysophosphatidic acid receptor activity [PMID 17166850]
Other statements:
- Lpar4 (located in plasma membrane) [PMID 17166850]